Nitrogen metabolism

Organism: Neospora caninum Liverpool
Source: Library of Apicomplexan Metabolic Pathways (LAMP)

Nitrogen metabolism pathway is a metabolic capability which is same in the Coccidians Neospora caninum and Toxoplasma gondii and in Plasmodium falciparum. This shows the utilisation of nitrate and nitrite from host as source of nitrogen and the de novo synthesis of non essential amino acids glutamate and glutamine from it. The nitrate and nitrite transporters present in the genome are also listed in the table below.

Sources and fates of metabolites:
- substrate Nitrate, from Host
- product Carbamoylphosphate, used in Pyrimidine metabolism
- substrate Nitrite, from Host
- product L-Glutamine, used in Glutamate metabolism
- substrate 2-oxoglutarate, from Pyruvate metabolism, Tricarboxylic acid (TCA) cycle
- product L-Glutamate, used in Glutamate metabolism

Enzymes:
- Glutamate dehydrogenase; EC Number: 1.4.1.2; Gene id: NCLIV_065590
- Glutamate dehydrogenase; EC Number: 1.4.1.4; Gene id: NCLIV_000130
- Nitrate reductase; EC Number: 1.7.1.3; Gene id: NCLIV_025010
- Nitrite reductase; EC Number: 1.7.1.4; Gene id: NCLIV_002590
- Glutamate-ammonia ligase; EC Number: 6.3.1.2; Gene id: NCLIV_034160
- Carbamoyl-phosphate synthase; EC Number: 6.3.4.16; Gene id: NCLIV_052220
- Nitrite transporter; EC Number: none; Gene id: NCLIV_004050
- Nitrite transporter; EC Number: none; Gene id: NCLIV_012840
- Nitrite transporter; EC Number: none; Gene id: NCLIV_030110
- Nitrate transporter; EC Number: none; Gene id: NCLIV_070110
